Regulator: SUV39H1 (SUV39H1 histone lysine methyltransferase)
Species: Homo sapiens
Database: CollecTRI2
Regulator class: candidate transcription cofactor
Content: signed links from curated resources and from text mining of abstracts (ExTRI2); counts in brackets are statements of an increase or a decrease

Activated targets (19):
- ATM (ATM serine/threonine kinase): ExTRI2; PMID 34621741
- HDAC1 (histone deacetylase 1): ExTRI2; PMID 33890331
- NCF1 (neutrophil cytosolic factor 1): ExTRI2; PMID 32504071
- MAP1LC3B (microtubule associated protein 1 light chain 3 beta): ExTRI2; PMID 31877229
- PTK2 (protein tyrosine kinase 2): ExTRI2; PMID 28459432
- CD86 (CD86 molecule): ExTRI2; PMID 37029239
- CREB1 (cAMP responsive element binding protein 1): ExTRI2; PMID 34536198
- CBX5 (chromobox 5): ExTRI2 (2 up, 0 down); PMID 28059589, 27426629
- DNMT1 (DNA methyltransferase 1): ExTRI2 (2 up, 0 down); PMID 33890331, 17657744
- CD163 (CD163 molecule): ExTRI2; PMID 37029239
- ID3 (inhibitor of DNA binding 3): ExTRI2; PMID 31330382
- CXXC5 (CXXC finger protein 5): ExTRI2; PMID 26896487
- COL2A1 (collagen type II alpha 1 chain): ExTRI2; PMID 31337422
- PIN1 (peptidylprolyl cis/trans isomerase, NIMA-interacting 1): ExTRI2 (2 up, 0 down); PMID 29750576
- SHC1 (SHC adaptor protein 1): ExTRI2; PMID 29077881
- ACSM3 (acyl-CoA synthetase medium chain family member 3): ExTRI2; PMID 16818776
- RAC1 (Rac family small GTPase 1): ExTRI2; PMID 34238980
- KAT5 (lysine acetyltransferase 5): ExTRI2 (2 up, 0 down); PMID 24927542
- EHMT2 (euchromatic histone lysine methyltransferase 2): ExTRI2; PMID 33890331

Repressed targets (79):
- ATF3 (activating transcription factor 3): ExTRI2 (0 up, 2 down); PMID 26349783
- BCL2 (BCL2 apoptosis regulator): ExTRI2 (1 up, 1 down); PMID 31337422
- BCL3 (BCL3 transcription coactivator): ExTRI2; PMID 31754093
- BDNF (brain derived neurotrophic factor): ExTRI2 (1 up, 2 down); PMID 34970138, 37626270, 34536198
- BMP4 (bone morphogenetic protein 4): ExTRI2 (1 up, 1 down); PMID 33472665
- CBX1 (chromobox 1): ExTRI2; PMID 28059589
- CCL2 (C-C motif chemokine ligand 2): ExTRI2; PMID 31737059, 37019244, 28852907
- CCNA2 (cyclin A2): ExTRI2; PMID 33890331
- CCNB1 (cyclin B1): ExTRI2; PMID 22036763
- CCND1 (cyclin D1): ExTRI2 (0 up, 3 down); PMID 19906718, 21726809, 20302655
- CCNE1 (cyclin E1): ExTRI2; PMID 27458800
- CD40LG (CD40 ligand): ExTRI2; PMID 26896487
- CDH1 (cadherin 1): ExTRI2 (0 up, 8 down); PMID 22562246, 19881540, 29466696, 31746377, 28555645, 23400519
- CDKN1A (cyclin dependent kinase inhibitor 1A): ExTRI2 (1 up, 7 down); PMID 27373678, 31330382, 19581932, 31617338
- CDKN1B (cyclin dependent kinase inhibitor 1B): ExTRI2; PMID 31330382
- CDKN2A (cyclin dependent kinase inhibitor 2A): ExTRI2; PMID 34455155
- CDKN2B (cyclin dependent kinase inhibitor 2B): ExTRI2 (0 up, 4 down); PMID 23597465, 19881540, 26205624, 23400519
- CEBPA (CCAAT enhancer binding protein alpha): ExTRI2 (0 up, 6 down); PMID 24732798, 33691475, 33971063
- CELF2 (CUGBP Elav-like family member 2): ExTRI2; PMID 32826865
- DCTN6 (dynactin subunit 6): ExTRI2 (0 up, 3 down); PMID 35101125
- DDIT3 (DNA damage inducible transcript 3): ExTRI2 (0 up, 2 down); PMID 26349783
- DPP4 (dipeptidyl peptidase 4): ExTRI2; PMID 33643820
- DUSP1 (dual specificity phosphatase 1): ExTRI2 (0 up, 2 down); PMID 34536198, 31267372
- DUSP2 (dual specificity phosphatase 2): ExTRI2; PMID 35124178
- DUSP4 (dual specificity phosphatase 4): ExTRI2; PMID 35124178
- DUSP5 (dual specificity phosphatase 5): ExTRI2; PMID 35124178
- ESR1 (estrogen receptor 1): ExTRI2 (1 up, 1 down); PMID 20946668, 12789259
- FAS (Fas cell surface death receptor): ExTRI2; PMID 32061753
- FN1 (fibronectin 1): ExTRI2 (0 up, 5 down); PMID 27373678
- FOXM1 (forkhead box M1): ExTRI2; PMID 30792230
- FZD9 (frizzled class receptor 9): ExTRI2; PMID 23400519
- GATA3 (GATA binding protein 3): ExTRI2; PMID 28765327
- GATA4 (GATA binding protein 4): ExTRI2; PMID 31767831
- GKN1 (gastrokine 1): ExTRI2; PMID 28129645
- HMOX1 (heme oxygenase 1): ExTRI2; PMID 38176898
- HOXB13 (homeobox B13): ExTRI2; PMID 33037410
- IFNA2 (interferon alpha 2): ExTRI2; PMID 30179066
- IL2 (interleukin 2): ExTRI2 (0 up, 4 down); PMID 21862595, 22684523
- IL6 (interleukin 6): ExTRI2; PMID 25088994, 37666472, 28852907
- KDM1A (lysine demethylase 1A): ExTRI2; PMID 35000672
- KDM4A (lysine demethylase 4A): ExTRI2; PMID 35000672
- KLF2 (KLF transcription factor 2): ExTRI2; PMID 28100021
- LATS2 (large tumor suppressor kinase 2): ExTRI2; PMID 32826865
- MECOM (MDS1 and EVI1 complex locus): ExTRI2; PMID 18619962
- MEF2A (myocyte enhancer factor 2A): ExTRI2 (0 up, 2 down); PMID 17172641
- MGP (matrix Gla protein): ExTRI2; PMID 31754093
- MIR122 (microRNA 122): ExTRI2; PMID 23703729
- MXI1 (MAX interactor 1, dimerization protein): ExTRI2; PMID 31754093
- MYC (MYC proto-oncogene, bHLH transcription factor): ExTRI2 (0 up, 2 down); PMID 21726809
- MYOD1 (myogenic differentiation 1): ExTRI2, SIGNOR (0 up, 5 down); PMID 23435416, 21493592, 29899822
- MYOG (myogenin): ExTRI2, SIGNOR (0 up, 5 down); PMID 23435416, 16858404, 27551368, 20026653
- NANOG (Nanog homeobox): ExTRI2 (0 up, 2 down); PMID 28276635
- NELFCD (negative elongation factor complex member C/D): ExTRI2 (0 up, 3 down); PMID 22763435
- NFKBIA (NFKB inhibitor alpha): ExTRI2 (1 up, 2 down); PMID 29317652, 30250909
- NOS3 (nitric oxide synthase 3): ExTRI2 (0 up, 3 down); PMID 30716531
- PCNA (proliferating cell nuclear antigen): ExTRI2 (1 up, 1 down); PMID 33890331, 31330382
- POU5F1 (POU class 5 homeobox 1): ExTRI2 (0 up, 4 down); PMID 34165717, 33128015, 26158551
- PPARG (peroxisome proliferator activated receptor gamma): ExTRI2 (1 up, 1 down); PMID 33691475, 37024064
- PSIP1 (PC4 and SRSF1 interacting protein 1): ExTRI2; PMID 23386123
- RASSF8 (Ras association domain family member 8): ExTRI2; PMID 29467226
- RIGI (RNA sensor RIG-I): ExTRI2 (0 up, 3 down); PMID 31776268
- S100A11 (S100 calcium binding protein A11): ExTRI2; PMID 37166978
- SETDB1 (SET domain bifurcated histone lysine methyltransferase 1): ExTRI2; PMID 24565839
- SHANK1 (SH3 and multiple ankyrin repeat domains 1): ExTRI2 (0 up, 2 down); PMID 35181969
- SIRT1 (sirtuin 1): ExTRI2 (0 up, 4 down); PMID 28271186, 28361889
- SIX1 (SIX homeobox 1): ExTRI2; PMID 33037410
- SLC2A4 (solute carrier family 2 member 4): ExTRI2; PMID 18326493
- SOCS1 (suppressor of cytokine signaling 1): ExTRI2 (0 up, 2 down); PMID 24018353
- SOCS3 (suppressor of cytokine signaling 3): ExTRI2; PMID 32062438
- SOX2 (SRY-box transcription factor 2): ExTRI2; PMID 28100021
- SP7 (Sp7 transcription factor): ExTRI2; PMID 28784721
- SPP1 (secreted phosphoprotein 1): ExTRI2; PMID 36193085
- TET3 (tet methylcytosine dioxygenase 3): ExTRI2; PMID 35124178
- TFRC (transferrin receptor): ExTRI2 (0 up, 2 down); PMID 36960698
- TIMP3 (TIMP metallopeptidase inhibitor 3): ExTRI2; PMID 35661980
- TNFRSF10B (TNF receptor superfamily member 10b): ExTRI2; PMID 26349783
- TP53 (tumor protein p53): ExTRI2 (0 up, 4 down); PMID 34455155, 20588255, 30054425, 22466965
- TWIST1 (twist family bHLH transcription factor 1): ExTRI2; PMID 38134595, 26695186
- VCAM1 (vascular cell adhesion molecule 1): ExTRI2; PMID 37666472

Targets with no sign in the literature, given a negative sign by the database's default rules (31):
- ADPRHL1 (ADP-ribosylhydrolase like 1): ExTRI2; PMID 34492228
- BCL2L10 (BCL2 like 10): ExTRI2; PMID 31877229
- CASP3 (caspase 3): ExTRI2; PMID 28852907
- CD1A (CD1a molecule): ExTRI2; PMID 26755820
- CD70 (CD70 molecule): ExTRI2; PMID 21192791
- CXCL10 (C-X-C motif chemokine ligand 10): ExTRI2; PMID 20404089
- CXCL8 (C-X-C motif chemokine ligand 8): ExTRI2; PMID 28425504
- DICER1 (dicer 1, ribonuclease III): ExTRI2; PMID 31590696
- EREG (epiregulin): ExTRI2; PMID 17172825
- FOXP3 (forkhead box P3): ExTRI2, IntAct; PMID 25750932, 29449535
- GABRA2 (gamma-aminobutyric acid type A receptor subunit alpha2): ExTRI2; PMID 34970138
- GBX2 (gastrulation brain homeobox 2): ExTRI2; PMID 23579270
- GDF10 (growth differentiation factor 10): ExTRI2; PMID 22537242
- GRIN2B (glutamate ionotropic receptor NMDA type subunit 2B): ExTRI2; PMID 21814037
- HBB (hemoglobin subunit beta): ExTRI2; PMID 24297746
- HIF1A (hypoxia inducible factor 1 subunit alpha): ExTRI2; PMID 31740787
- HNF1B (HNF1 homeobox B): ExTRI2; PMID 28794155
- ITGAL (integrin subunit alpha L): ExTRI2; PMID 21192791
- LIN28B (lin-28 RNA binding posttranscriptional regulator B): ExTRI2; PMID 26028027
- LMO3 (LIM domain only 3): ExTRI2; PMID 25829251
- LPL (lipoprotein lipase): ExTRI2; PMID 15713663
- MDM2 (MDM2 proto-oncogene): ExTRI2; PMID 20588255
- MIR200C (microRNA 200c): ExTRI2; PMID 31429770
- MME (membrane metalloendopeptidase): ExTRI2; PMID 27872097
- NRXN1 (neurexin 1): ExTRI2; PMID 28346453, 35181969
- RB1 (RB transcriptional corepressor 1): ExTRI2; PMID 29750576
- RELA (RELA proto-oncogene, NF-kB subunit): ExTRI2; PMID 30190170, 19208907
- SERPINB2 (serpin family B member 2): ExTRI2; PMID 16397580
- SFN (stratifin): ExTRI2; PMID 17643371
- SPRY4 (sprouty RTK signaling antagonist 4): ExTRI2; PMID 27956498
- TLR4 (toll like receptor 4): ExTRI2; PMID 30857550
